Organism: Xylella fastidiosa (strain M12)

Sub-pathway: L-tryptophan from chorismate
Step 2 of 5: Anthranilate phosphoribosyltransferase, gene trpD (Xfasm12_0181), UniProt B0U1N9, EC 2.4.2.18
  N-(5-phospho-beta-D-ribosyl)anthranilate + diphosphate = 5-phospho-alpha-D-ribose 1-diphosphate + anthranilate [RHEA:11768]
  Cofactors: Mg(2+)
  Evidence for the pathway: by sequence model
Step 3 of 5: N-(5'-phosphoribosyl)anthranilate isomerase, gene trpF (Xfasm12_0727), UniProt B0U6K5, EC 5.3.1.24
  N-(5-phospho-beta-D-ribosyl)anthranilate = 1-(2-carboxyphenylamino)-1-deoxy-D-ribulose 5-phosphate [RHEA:21540]
  Evidence for the pathway: by sequence model
Step 4 of 5: Indole-3-glycerol phosphate synthase, gene trpC (Xfasm12_0182), UniProt B0U1P0, EC 4.1.1.48
  1-(2-carboxyphenylamino)-1-deoxy-D-ribulose 5-phosphate + H(+) = (1S,2R)-1-C-(indol-3-yl)glycerol 3-phosphate + CO2 + H2O [RHEA:23476]
  Evidence for the pathway: by sequence model
Step 5 of 5: Tryptophan synthase alpha chain, gene trpA (Xfasm12_0729), UniProt B0U6K7, EC 4.2.1.20
  (1S,2R)-1-C-(indol-3-yl)glycerol 3-phosphate + L-serine = D-glyceraldehyde 3-phosphate + L-tryptophan + H2O [RHEA:10532]
  Evidence for the pathway: by sequence model
Step 5 of 5: Tryptophan synthase beta chain, gene trpB (Xfasm12_0728), UniProt B0U6K6, EC 4.2.1.20
  (1S,2R)-1-C-(indol-3-yl)glycerol 3-phosphate + L-serine = D-glyceraldehyde 3-phosphate + L-tryptophan + H2O [RHEA:10532]
  Cofactors: pyridoxal 5'-phosphate
  Evidence for the pathway: by sequence model

Pathway: L-tryptophan biosynthesis (amino-acid biosynthesis) in Xylella fastidiosa (strain M12).
